Organism: Yersinia pestis (strain Pestoides F)

Sub-pathway: sulfite from sulfate
Step 1 of 3: Sulfate adenylyltransferase subunit 2, gene cysD (YPDSF_2994), UniProt A4TPZ2, EC 2.7.7.4
  sulfate + ATP + H(+) = adenosine 5'-phosphosulfate + diphosphate [RHEA:18133]
  Function: With CysN forms the ATP sulfurylase (ATPS) that catalyzes the adenylation of sulfate producing adenosine 5'-phosphosulfate (APS) and diphosphate, the first enzymatic step in sulfur assimilation pathway. APS synthesis involves the formation of a high-energy phosphoric-sulfuric acid anhydride bond driven by GTP hydrolysis by CysN coupled to ATP hydrolysis by CysD.
  Evidence for the pathway: by sequence model

Sub-pathway: hydrogen sulfide from sulfite (NADPH route)
Step 1 of 1: Sulfite reductase [NADPH] hemoprotein beta-component, gene cysI (YPDSF_2988), UniProt A4TPY6, EC 1.8.1.2
  hydrogen sulfide + 3 NADP(+) + 3 H2O = sulfite + 3 NADPH + 4 H(+) [RHEA:13801]
  Cofactors: siroheme, [4Fe-4S] cluster
  Function: Component of the sulfite reductase complex that catalyzes the 6-electron reduction of sulfite to sulfide. This is one of several activities required for the biosynthesis of L-cysteine from sulfate.
  Evidence for the pathway: by sequence model
Step 1 of 1: Sulfite reductase [NADPH] flavoprotein alpha-component, gene cysJ (YPDSF_2987), UniProt A4TPY5, EC 1.8.1.2
  hydrogen sulfide + 3 NADP(+) + 3 H2O = sulfite + 3 NADPH + 4 H(+) [RHEA:13801]
  Cofactors: FAD, FMN
  Evidence for the pathway: by sequence model

Pathway: hydrogen sulfide biosynthesis (sulfur metabolism) in Yersinia pestis (strain Pestoides F).
